Mitochondrial long chain fatty acid beta-oxidation
Drosophila melanogaster pathway, WikiPathways WP406
Classified as: fatty acid beta degradation pathway

Mitochondrial beta-oxidation of dietary long chain fatty acids.

How the pathway is wired (the order is not curated; it follows the arrows of the diagram):
1. Long Chain Fatty Acid -> Long chain Acyl-CoA
2. Long chain Acyl-CoA -> Long chain acyl-carnitine
3. Long chain acyl-carnitine -> Long chain Acyl-CoA
4. -Enoyl-CoA -> 3-L-Hydroxyacyl-CoA
5. 3-L-Hydroxyacyl-CoA -> 3-Ketoacyl-CoA
6. Acyl-CoA (n-2) -> Acetyl-CoA
7. unsaturated -> 2,4 Dienoyl-CoA

Also drawn, without a connecting line: CG3961; ACSL2; l(2)44DEa (Acsl); ACSL4; CPTI (whd); colt; CG2107 (CPT2); CG7461 (Acadvl); ACADL; CG12262 (Mcad); Arc42; PECR; CG4598; EHHADH; HADHSC; CG4389 (Mtpalpha); ScpX

Members (11): CG3961, CG4598, Mtpalpha, Arc42, Mcad, Acsl, CPT2, whd, colt, Acadvl, ScpX

Diagram labels: cytosol; Long chain acyl-carnitine; mitochondrial matrix; saturated; trans-
Notes on components:
- CG4389 (Mtpalpha): similiar to: ECHA_RAT